Unconventional pathways for cap formation
Enzymology of RNA cap synthesis. Agnidipta Ghosh, et al. Wiley Interdiscip Rev RNA. ;1(1):152-172. PMC3962952, FIGURE 9

Unconventional pathways for cap formation. (a) Schematic of the proposed mechanism of mRNA cap formation in rhabdovirus with protein colored purple, catalytic histidine residue denoted in red, nascent mRNA colored red, terminal phosphates of nascent mRNA and phosphatases of the guanine nucleotide shown as yellow balls with phosphate positions labeled. (b) Schematic of influenza virus ‘cap snatching’ indicating the host capped mRNA (blue), the viral RNA (red), the PB2 subunit (green), the PA subunit (orange), and the PB1 subunit (colored in cyan). (c) Schematic of the proposed pathway for capping in alphavirus. The nsP1 protein (pink) transfers a methyl group (green) from AdoMet (black) to GTP (blue and orange spheres) to generate N7-methyl GTP. The N7-methyl GTP is then used as a substrate to cap the viral RNA (red).
